Regulated operon: yugT
Organism: Bacillus subtilis 168
Source: DBTBS 4.1

Genes
Genes Synonyms Direction Genome position Function COG ID
yugT
- 3214372..3216036 COG0366G

Operon evidence: Genome analysis
Reference: Oudega B, et al. (1997), Genbank Z93935

Promoters

No Data

Terminator

Terminator sequence Absolute position Position from stop codon Free energy [kcal/mol] Downstream of
CTAAACTCCAGCCTTAGACTGGAGTTTTTTTGTTTTATC
     >>>>>>       <<<<<<
3214352..3214370
2..20
-9.1
yugT
